EC 2.7.1.16: ribulokinase

Other names: L-ribulokinase
Class: Transferases (EC 2.-.-.-) > Transferring phosphorus-containing groups (EC 2.7.-.-) > Phosphotransferases with an alcohol group as acceptor (EC 2.7.1.-)
Reaction catalysed:
- L-ribulose + ATP = L-ribulose 5-phosphate + ADP + H(+)
- D-ribulose + ATP = D-ribulose 5-phosphate + ADP + H(+)
Rhea reactions: D-ribulose + ATP = D-ribulose 5-phosphate + ADP + H(+) (RHEA:17601); L-ribulose + ATP = L-ribulose 5-phosphate + ADP + H(+) (RHEA:22072)
Comments:
- Ribitol and L-arabinitol can also act as acceptors.
Pathways recorded on its proteins:
- Carbohydrate degradation; L-arabinose degradation via L-ribulose; D-xylulose 5-phosphate from L-arabinose (bacterial route) (77)

Swiss-Prot proteins (77 in 76 organisms):
- Anoxybacillus flavithermus (strain DSM 21510 / WK1): araB (B7GGV9)
- Bacillus licheniformis (strain ATCC 14580 / DSM 13 / JCM 2505 / CCUG 7422 / NBRC 12200 / NCIMB 9375 / NCTC 10341 / NRRL NRS-1264 / Gibson 46): araB (Q65GC1)
- Bacillus subtilis (strain 168): araB (P94524)
- Citrobacter koseri (strain ATCC BAA-895 / CDC 4225-83 / SGSC4696): araB (A8ALN9)
- Enterobacter sp. (strain 638): araB (A4W6G7)
- Erwinia tasmaniensis (strain DSM 17950 / CFBP 7177 / CIP 109463 / NCPPB 4357 / Et1/99): araB (B2VEQ9)
- Escherichia coli (strain 55989 / EAEC): araB (B7L4I4)
- Escherichia coli (strain ATCC 8739 / DSM 1576 / NBRC 3972 / NCIMB 8545 / WDCM 00012 / Crooks): araB (B1IRB5)
- Escherichia coli (strain K12 / MC4100 / BW2952): araB (C4ZPY6)
- Escherichia coli (strain K12): araB (P08204)
- Escherichia coli (strain SE11): araB (B6HZ43)
- Escherichia coli (strain SMS-3-5 / SECEC): araB (B1LFZ7)
- Escherichia coli (strain UTI89 / UPEC): araB (Q1RGD6)
- Escherichia coli O127:H6 (strain E2348/69 / EPEC): araB (B7UIA9)
- Escherichia coli O139:H28 (strain E24377A / ETEC): araB (A7ZHF4)
- Escherichia coli O157:H7: araB (P58541)
- Escherichia coli O157:H7 (strain EC4115 / EHEC): araB (B5YZ99)
- Escherichia coli O17:K52:H18 (strain UMN026 / ExPEC): araB (B7N7T7)
- Escherichia coli O1:K1 / APEC: araB (A1A7B0)
- Escherichia coli O45:K1 (strain S88 / ExPEC): araB (B7MAI6)
- Escherichia coli O6:H1 (strain CFT073 / ATCC 700928 / UPEC): araB (Q8FL88)
- Escherichia coli O6:K15:H31 (strain 536 / UPEC): araB (Q0TLS7)
- Escherichia coli O7:K1 (strain IAI39 / ExPEC): araB (B7NHG9)
- Escherichia coli O8 (strain IAI1): araB (B7M0F8)
- Escherichia coli O81 (strain ED1a): araB (B7MNS0)
- Escherichia coli O9:H4 (strain HS): araB (A7ZW13)
- Escherichia fergusonii (strain ATCC 35469 / DSM 13698 / CCUG 18766 / IAM 14443 / JCM 21226 / LMG 7866 / NBRC 102419 / NCTC 12128 / CDC 0568-73): araB (B7LVT4)
- Geobacillus kaustophilus (strain HTA426): araB (Q5KYP6)
- Geobacillus stearothermophilus (Bacillus stearothermophilus): araB (Q9S468)
- Geobacillus thermodenitrificans (strain NG80-2): araB (A4IPA2)
- Halalkalibacterium halodurans (strain ATCC BAA-125 / DSM 18197 / FERM 7344 / JCM 9153 / C-125) (Bacillus halodurans): araB (Q9KBQ3)
- Klebsiella pneumoniae subsp. pneumoniae (strain ATCC 700721 / MGH 78578): araB (A6T4K1)
- Klebsiella variicola (strain 342) (Klebsiella pneumoniae): araB (B5Y1Y0)
- Mycolicibacterium smegmatis (Mycobacterium smegmatis): araB (Q9LBQ3)
- Pectobacterium atrosepticum (strain SCRI 1043 / ATCC BAA-672) (Erwinia carotovora subsp. atroseptica): araB (Q6D4W6)
- Pectobacterium carotovorum subsp. carotovorum (strain PC1): araB (C6DH20)
- Salmonella agona (strain SL483): araB (B5F784)
- Salmonella arizonae (strain ATCC BAA-731 / CDC346-86 / RSK2980): araB (A9MQF0)
- Salmonella dublin (strain CT_02021853): araB (B5FI46)
- Salmonella enteritidis PT4 (strain P125109): araB (B5R1U0)
- Salmonella gallinarum (strain 287/91 / NCTC 13346): araB (B5RGD4)
- Salmonella heidelberg (strain SL476): araB (B4TJ60)
- Salmonella newport (strain SL254): araB (B4SU24)
- Salmonella paratyphi A (strain AKU_12601): araB (B5BL44)
- Salmonella paratyphi A (strain ATCC 9150 / SARB42): araB (Q5PDF1)
- Salmonella paratyphi B (strain ATCC BAA-1250 / SPB7): araB (A9MYN9)
- Salmonella schwarzengrund (strain CVM19633): araB (B4TWU9)
- Salmonella typhi: araB (P58542)
- Salmonella typhimurium (strain LT2 / SGSC1412 / ATCC 700720): araB (P06188)
- Serratia proteamaculans (strain 568): araB (A8GE05)
- Shigella boydii serotype 18 (strain CDC 3083-94 / BS512): araB (B2U269)
- Shigella boydii serotype 4 (strain Sb227): araB (Q326H2)
- Shigella dysenteriae serotype 1 (strain Sd197): araB (Q32K30)
- Shigella flexneri: araB (Q83MG5)
- Shigella flexneri serotype 5b (strain 8401): araB (Q0T8D4)
- Shigella sonnei (strain Ss046): araB (Q3Z5U8)
- Shouchella clausii (strain KSM-K16) (Alkalihalobacillus clausii): araB (Q5WL06)
- Staphylococcus aureus (strain COL): araB (Q5HIC3)
- Staphylococcus aureus (strain MRSA252): araB (Q6GJB6)
- Staphylococcus aureus (strain MSSA476): araB (Q6GBT5)
- Staphylococcus aureus (strain MW2): araB (Q8NXY1)
- Staphylococcus aureus (strain Mu3 / ATCC 700698): araB (A7WYY2)
- Staphylococcus aureus (strain Mu50 / ATCC 700699): araB (P63549)
- Staphylococcus aureus (strain N315): araB (P63550)
- Staphylococcus aureus (strain NCTC 8325 / PS 47): araB (Q2G0M6)
- Staphylococcus aureus (strain Newman): araB (A6QEK4)
- Staphylococcus aureus (strain USA300): araB (Q2FJ88)
- Staphylococcus aureus (strain bovine RF122 / ET3-1): araB (Q2YSA9)
- Staphylococcus epidermidis (strain ATCC 12228 / FDA PCI 1200): araB (Q8CRC6)
- Staphylococcus epidermidis (strain ATCC 35984 / DSM 28319 / BCRC 17069 / CCUG 31568 / BM 3577 / RP62A): araB (Q5HLQ6)
- Staphylococcus saprophyticus subsp. saprophyticus (strain ATCC 15305 / DSM 20229 / NCIMB 8711 / NCTC 7292 / S-41): araB1 (Q49ZR6), araB2 (Q49V87)
- Vibrio parahaemolyticus serotype O3:K6 (strain RIMD 2210633): araB (Q87FK5)
- Yersinia pestis: araB (P58543)
- Yersinia pestis bv. Antiqua (strain Antiqua): araB (Q1C7J2)
- Yersinia pestis bv. Antiqua (strain Nepal516): araB (Q1CIX8)
- Yersinia pseudotuberculosis serotype I (strain IP32953): araB (Q66AF7)
